miR-targeted genes in lymphocytes
Homo sapiens pathway, WikiPathways WP2004
Classified as: microRNA pathway; lymphocyte

This cataloge pathway was created using the database from "http://diana.cslab.ece.ntua.gr/tarbase/" with exclusions based on evidance type. This pathway only incldes miR targeted genes expressed in Lymphocyte cells. This pathway is meant for data mapping.

Steps of the pathway (the order is not curated; it follows the arrows of the diagram):
1. (MIR16-1, MIR16-2) -> (CHORDC1, TMEM43, UBE2V1 (PEDS1-UBE2V1), GNL3L, GPAM, UBE2S, RTN4, MRPL20, PISD, CACNA2D1, SLC38A1, SEC24A, PLK1, CDK5RAP1, GFM1, FNDC3B, HARS (HARS1), ARHGDIA, SLC12A2, SLC25A22, HMOX1, GALNT7, SHOC2, RFT1, NARG1 (NAA15), PAFAH1B2, ARL2 (SNX15), RARS (RARS1), FGF2, TXN2, PPIF, NOTCH2, GFPT1, PSAT1, KPNA3, SRPRB, IFRD1, MLLT11 (C1orf56), ZNF622, KCNN4, LAMC1, ACP2, TPM3, PPP2R5C, TNFSF9, NP (PNP), PURA, IPO4, MAP2K1IP1 (LAMTOR3), ATG9A, LUZP1, ABHD10, EIF4E, NPR3, UBE4A, SPTLC1, PANX1, SNX15, EGFR, UTP15, ABCF2, GSTM4, RAB30, YIF1B, NAPG, TMEM109, HBXIP (LAMTOR5), VTI1B, ITGA2, IGF2R, SERPINE2)
2. (MIR1-1, MIR1-2) -> (MTHFD2, NP (PNP), ADPGK, EGFR, RFT1, NOTCH2, CORO1C, ARID1A, PDLIM7, BCKDHB, TPM1, CSRP1, EHMT2, GPD2, POLA2, SH3BGRL3, ASH2L, ANPEP, ANP32B, TPM2, DDX5, CTSC, NRP1, MRC2, MTX1, G6PD, SFRS9 (SRSF9), SAC3D1, ATP6V0A1, TH1L (NELFCD), GOLGA7, ABHD11, AP3D1, KCNQ1, PTPRF, SSNA1, DNAJB1, PTMA, ANXA2, EHMT1, TPM4, POM121, BRWD2 (WDR11), AXL, DHX15, SLC25A22, SYNE1, GNPNAT1, CPOX, HDAC4, ADAR, MOV10, PWP1, MET, ARF4, WDFY1, COIL, ARCN1, SLC25A1, IQGAP3, CAP1, SNX6, TPM3, PTBP2, BRI3BP, SFXN1, CAND1, LRRC8A, UNC93B1, PTBP1, UHRF1, PICALM, CDCP1, AP3B1, YWHAQ, PTPLAD1 (HACD3), PPIB, GAK, ARID2, PLEKHC1 (FERMT2))
3. MIRLET7B -> (CAPG, MRM1, TYMS, POLR2C, MTRR, MARS2, IPO4, RHOG, PXDN, SCYL1, NXN, KRAS, SLC25A24, FADS2, VPS39, IGF2BP1, PRIM1, CDIPT, UHRF1, NRAS (CSDE1), SLC25A13, POLD2, CALCOCO2, AURKB, AARSD1 (PTGES3L-AARSD1), POM121, MRPS33, CHMP2A, ATP6V0A1, SLC1A4, KIAA0409 (RRP8), HMGA1, ATAD3B, MTPN, SLC25A32, RHOB, GYS1, GRPEL2, TRMT1, SNAP23, NEDD4, TTC9C, ATP6V1F, CARHSP1, ANAPC1, COMMD9, DHX57, FAM96A (CIAO2A), PGRMC1, OPRS1 (SIGMAR1), GTPBP3, CSNK1D, TAF9B, SPRYD4, RDH10, SLC25A1, SPCS3, AKAP8, MRPS24, PPP1R7, CDKAL1, IFRD1, DOCK5, FAM105A (OTULINL), GEMIN7, CCND1 / Cyclin D1, FNDC3A, RBM19)
4. MIR155 -> (PHC2, ARL10, FMNL2, CDK5RAP3, HSDL1, MLSTD2 (FAR1), PDLIM5, TNFRSF10A, PPP5C, RCN2, RAI14, RAB6A, FADS3 (FADS1), CYP51A1, BACH1 (GRIK1-AS2), DHX40, RAB34, WDFY1, ATP6V1C1, RCOR1, SH3BP4, TXNRD1, CBFB, CUL4B, WDR68 (DCAF7), BET1, MYO10, DNAJB1, TBCA, PTPRJ, AMIGO2, NT5E, MPZL1, SMAD1, NARS (NARS1), PKN2, ARFIP1, BRPF3, POLE4, LPL, TRIP13, GNA13, RAB5C, LY6K, SDCBP, RAB27B, TM6SF1, PLXND1, MET, MSI2, ATG3, PDE3A, SNAP29, PICALM, VAMP3, RHEB, FADS1, MYO1E, CEBPB, METTL7A (TMT1A), SCAMP1, CTNNB1, RAB23, ANKFY1, SYNE2, HSD17B12, LYCAT (LCLAT1), CHAF1A, CLDN1, ARFIP2, ARID2, TP53INP1, MATR3, PRKCI, TRAM1, SYPL1, UBE2J1)
5. (MIRLET7A1, MIRLET7A2, MIRLET7A3) -> NF2
6. (MIR101-1, MIR101-2) -> (EZH2 / Enx-1, MYCN)
7. MIR30A -> (ELMOD2, ADPGK, IFRD1, NP (PNP), TMED3, NAPG, SLC38A1, MBNL1, ATP2A2, AADACL1 (NCEH1), HNRPM (HNRNPM), PPP2R4 (PTPA), TMED2, UAP1, SLC12A4, MET, STRN, SLC38A2, GNAI2, MLLT11 (C1orf56), KDELC2 (POGLUT3), FRG1, PAFAH1B2, TLOC1 (SEC62), RQCD1 (CNOT9), THEM4, WNT5A, RAD23B, MYO10, PTRH1, ATRX, FXR2, SLC9A3R2 (NHERF2), SYPL1, TICAM2 (TMED7), PGM1, TMEM59, NPR3, TMEM41B, CHD1, MPDU1, ZNF294 (LTN1), AP2A1, NUCB1, TMED10, SLC4A7, NT5E, PPP3R1, ITGA2, RAB27B, GPD2, PPP3CA, ANPEP, CBFB, CEP72, LMNB2, GALNT7, P4HA2, NCL (NUCLEOLIN), SEC23A, STX7, TMED7, NT5C3 (NT5C3A), CPNE8, IDH1, DOCK7, MAT2A, SLC4A10, GALNT1, NUFIP2, PRPF40A, TNFAIP2, TNFRSF10B, RBMS1, CDCP1)
8. (MIR181A1, MIR181B1, MIR181B2, MIR181C, MIR181D, MIR181A2) -> TCL1A
9. MIR130A -> (MEOX2 / GAX, HOXA5)
10. (MIR199A1, MIR199A2) -> MET
11. (MIR133A1, MIR133A2) -> PKM2
12. (MIR20A, MIR20B) -> E2F1
13. (MIR26A1, MIR26A2) -> (SMAD1, PLAG1, Ezh2)
14. MIR30A -> (tuba3 (TUBA1A), TMEM113 p/ ro2730 (WDR82), SLC7A6, CDK6, cyr61 (CCN1), VEZT / vezatin)
15. MIR221 -> (CDKN1B / KIP1, p2, CDKN1C, KIT)
16. MIR133B -> PKM2
17. MIR199B -> LAMC2
18. (MIR129-1, MIR129-2) -> EIF2C3 (AGO3)
19. MIR20A -> TGFBR2
20. MIRLET7E -> SMC1L1 (SMC1A)
21. MIR103A1 -> FBXW1B (FBXW11)
22. MIR26B -> (NOTCH1, CYP1B1)
23. MIR222 -> (KIT, CDKN1B / KIP1, p2, CDKN1C / p57)
24. MIR150 -> MYB
25. (MIR138-1, MIR138-2) -> TERT
26. MIR34A -> (CCND1 / Cyclin D1, E2F3, CDK6)
27. MIR19B2 -> (HIPK3, MYLIP)
28. MIR20B -> (MYLIP, ARID4B / Rbp1-like, CDKN1A / p21, HIPK3)
29. MIR106A -> (ARID4B / Rbp1-like, RB1, HIPK3, CDKN1A / p21, MYLIP)
30. MIRLET7G -> IGF2BP1 / IMP-1
31. (MIR15A, MIR15B) -> (DMTF1, BCL2)
32. MIR29A (KIR2DS2) -> (DNMT3A, BACE1, DNMT3B)
33. MIR140 -> HDAC4
34. MIR223 -> NFIA
35. MIR1-1 -> (G6PD, BDNF)
36. (MIR124-1, MIR124-2, MIR124-3) -> (RDH10, LAMC1 / laminin gamma, NM_032121 (MAGT1), SUCLG2, ELOVL5, VAMP3, ACAA2, MAPK14, NM_018211 (RAVER2), MTPN, CD164, GAS2L1, NM_014445 (SERP1), ATP6V0E (ATP6V0E1))
37. MIR370 -> MAP3K8
38. MIR21 -> (PDCD4, TPM1)
39. MIR106B -> CDKN1A / p21
40. MIR15B -> BCL2
41. MIR141 -> CLOCK
42. (MIR29B2, MIR29B1) -> (DNMT3B, Mcl1 (ADAMTSL4-AS1))
43. MIR92A2 -> (HIPK3, MYLIP)
44. MIR372 -> CDKN1A / p21
45. (MIR9-1, MIR9-2, MIR9-3) -> BACE1
46. MIR200A -> (ZEB2 / SIP1 (GEMIN2), ZEB1 / TCF8)
47. MIR107 -> (BACE1 / Beta-Secretase 1, NFIA / NF1-A)
48. (MIR16-1, MIR16-2) -> (CGI-38 (TPPP3), BCL2)
49. MIR143 -> (MAPK12 / ERK5, MAPK7)
50. (MIR23A, MIR23B) -> (CXCL12, FLJ13158 (ATAT1))
51. MIR375 -> (C1QBP, ADIPOR2, USP1, MTPN)
52. MIR29B1 -> (BACE1, DNMT3A)
53. MIR122 (MIR3591) -> TRPV6 / CAT-1
54. MIR200B -> ZEB1 / TCF8
55. MIR145 -> IRS1
56. MIR17 -> (NCOA3 / AIB1, E2F1, CDKN1A / p21)
57. MIR23B -> NOTCH1
58. MIR192 -> ZEB2 / SIP1 (GEMIN2)
59. MIR126 -> VCAM1
60. MIR29C -> (DNMT3B, LAMC1 / laminin gamma, TDG, DNMT3A, COL4A2, FUSIP1 (SRSF10))
61. MIR200C -> (ZEB1 / TCF8, ZEB2 / SIP1 (GEMIN2))
62. (MIR148A, MIR148B) -> DNMT3B
63. MIR378A -> TUSC2 / Fus1 , Fusion
64. (MIR24-1 (MIR3074), MIR24-2) -> (MAPK14, NOTCH1, CDKN2A / INK4a , p16, DHFR)
65. MIR127 -> BCL6
66. (MIR196A1, MIR196A2, MIR196B) -> HOXD8
67. MIR520H -> ABCG2

Also drawn, without a connecting line: AKAP8; ATAD3B; MIR155

Gene products (495): PHC2, MTHFD2, CHORDC1, HOXD8, ARL10, PNP, ADPGK, MIRLET7G, SMAD1, RDH10, PKM, CAPG, FMNL2, EGFR, RFT1, CDK5RAP3, EZH2, MRM1, ELMOD2, TMEM43, PEDS1-UBE2V1, LAMC1, GNL3L, NOTCH2, CORO1C, HIPK3, ARID1A, HSDL1, TUSC2, DNMT3B, TYMS, MAGT1, TUBA1A, PDLIM7, GPAM, IFRD1, ZEB1, MIR106B, BACE1, BCKDHB, IRS1, FAR1, POLR2C, PDLIM5, CDKN1A, TPM1, SUCLG2, MAP3K8, UBE2S, MTRR, MEOX2, AGO3, DNMT3A, ABCG2, TMED3, NAPG, ELOVL5, TNFRSF10A, PPP5C, MARS2, SLC38A1, RCN2, RAI14, RTN4, MRPL20, RAB6A, MBNL1, FADS1, NCOA3, PISD, IPO4, WDR82, PDCD4, CSRP1, CYP51A1, RHOG, ATP2A2, ARID4B, RB1, GRIK1-AS2, SLC7A6, EHMT2, NCEH1, MYLIP, E2F1, HNRNPM, DHX40, PTPA, TMED2, GPD2, POLA2, PXDN, NOTCH1, SCYL1, NXN, UAP1, KRAS, SH3BGRL3, VCAM1, SLC12A4, MET, MIR221, CACNA2D1, TERT, DMTF1, ASH2L, RAB34, CCND1, STRN, WDFY1, ANPEP, SLC25A24, SLC38A2, SEC24A, ANP32B, PLK1, TPM2, DDX5, ATP6V1C1, FADS2, CTSC, CDK5RAP1, VPS39, SMC1A, GFM1, GNAI2, FNDC3B, NRP1, E2F3, HARS1, C1orf56, IGF2BP1, PRIM1, RCOR1, ARHGDIA, CDK6, SLC12A2, SH3BP4, SLC25A22, POGLUT3, FRG1, MRC2, HMOX1, TXNRD1, CDIPT, CBFB, UHRF1, PAFAH1B2, CUL4B, GALNT7, MTX1, SEC62, SHOC2, VAMP3, DCAF7, CXCL12, ADAMTSL4-AS1, BET1, CSDE1, MYO10, CNOT9, NAA15, THEM4, WNT5A, SLC25A13, CDKN1B, G6PD, SNX15, POLD2, SRSF9, RARS1, DNAJB1, FGF2, CLOCK, RAD23B, TBCA, PTPRJ, SAC3D1, MYCN, AMIGO2, TXN2, CALCOCO2, PPIF, ATP6V0A1, NELFCD, NT5E, PTRH1, ATRX, AURKB, GOLGA7, MPZL1, FBXW11, GFPT1, AKAP8, FXR2, NHERF2, SYPL1, PTGES3L-AARSD1, ABHD11, NARS1, ACAA2, CDKN1C, MAPK14, GEMIN2, TMED7, TDG, PSAT1, KPNA3, PKN2, ARFIP1, CYP1B1, PGM1, TRPV6, BRPF3, TMEM59, NPR3, SRPRB, AP3D1, KCNQ1, TMEM41B, POM121, PTPRF, MRPS33, ZNF622, CHD1, NFIA, SSNA1, MPDU1, ATAD3B, POLE4, CHMP2A, KCNN4, LTN1, PTMA, AP2A1, HDAC4, NUCB1, TMED10, SLC4A7, LPL, TRIP13, GNA13, KIT, SLC1A4, RRP8, HMGA1, RAVER2, PPP3R1, MTPN, TGFBR2, ACP2, ITGA2, ANXA2, TPM3, PPP2R5C, TNFSF9, EHMT1, HOXA5, SLC25A32, PLAG1, RHOB, RAB27B, RAB5C, CDKN2A, TPM4, C1QBP, LY6K, TPPP3, PURA, SDCBP, GYS1, LAMTOR3, ATG9A, WDR11, CD164, TM6SF1, PLXND1, AXL, PPP3CA, MSI2, DHX15, ATG3, LUZP1, PDE3A, SNAP29, PICALM, SYNE1, ABHD10, GNPNAT1, BCL2, GAS2L1, GRPEL2, CPOX, EIF4E, TRMT1, UBE4A, SNAP23, CCN1, RHEB, SPTLC1, ADAR, CEP72, MOV10, LMNB2, NEDD4, PWP1, TTC9C, P4HA2, ATP6V1F, CARHSP1, ANAPC1, NUCLEOLIN, COMMD9, DHFR, DHX57, SEC23A, CIAO2A, PANX1, PGRMC1, STX7, MYO1E, NT5C3A, CEBPB, ARF4, UTP15, TMT1A, SIGMAR1, ABCF2, COIL, ARCN1, GTPBP3, SLC25A1, CSNK1D, GSTM4, IQGAP3, TAF9B, CAP1, CPNE8, RAB30, SPRYD4, IDH1, DOCK7, SCAMP1, CTNNB1, MAPK12, MAT2A, VEZT, SNX6, PTBP2, YIF1B, BDNF, COL4A2, SLC4A10, SPCS3, RAB23, MYB, BRI3BP, ANKFY1, MRPS24, SYNE2, HSD17B12, GALNT1, TCL1A, NUFIP2, SERP1, LCLAT1, PRPF40A, CHAF1A, TNFAIP2, SRSF10, CLDN1, ARFIP2, SFXN1, MAPK7, ADIPOR2, CAND1, NF2, ARID2, LRRC8A, TMEM109, UNC93B1, PTBP1, USP1, LAMTOR5, CDCP1, AP3B1, YWHAQ, TP53INP1, MATR3, PPP1R7, CDKAL1, TNFRSF10B, PRKCI, HACD3, PPIB, VTI1B, BCL6, GAK, LAMC2, ATP6V0E1, RBMS1, DOCK5, FERMT2, IGF2R, TRAM1, OTULINL,
GEMIN7, FNDC3A, RBM19, SERPINE2, ATAT1, UBE2J1, MIRLET7B, MIRLET7A1, MIRLET7A2, MIRLET7A3, MIRLET7E, MIR155, MIR16-1, MIR16-2, MIR1-1, MIR1-2, MIR30A, MIR101-1, MIR101-2, MIR103A1, MIR106A, MIR107, MIR3591, MIR124-1, MIR124-2, MIR124-3, MIR126, MIR127, MIR148A, MIR148B, MIR145, MIR143, MIR141, MIR140, MIR138-1, MIR138-2, MIR15A, MIR15B, MIR133A1, MIR133A2, MIR133B, MIR196A1, MIR196A2, MIR196B, MIR129-1, MIR129-2, MIR130A, MIR192, MIR199A1, MIR199A2, MIR199B, MIR17, MIR181A1, MIR181B1, MIR181B2, MIR181C, MIR181D, MIR181A2, MIR150, MIR9-1, MIR9-2, MIR9-3, MIR375, MIR29B1, MIR29C, MIR29B2, KIR2DS2, MIR26A1, MIR26A2, MIR23A, MIR23B, MIR26B, MIR19B2, MIR20A, MIR20B, MIR200A, MIR200B, MIR200C, MIR21, MIR3074, MIR24-2, MIR34A, MIR370, MIR372, MIR378A, MIR520H, MIR222, MIR223, MIR92A2

References:
- Skoufos G et al. . PMID 37986224